# phenanthrene 1,2-monooxygenase
KEGG reaction R05654

Equation
Phenanthrene + Oxygen + NADH + H+ <=> Phenanthrene-1,2-oxide + H2O + NAD+

Compounds
- H2O (C00001, H2O)
- NAD+ (C00003, C21H28N7O14P2)
- NADH (C00004, C21H29N7O14P2)
- Oxygen (C00007, O2)
- H+ (C00080, H)
- Phenanthrene (C11422, C14H10)
- Phenanthrene-1,2-oxide (C11431, C14H10O)

Substrate-product pairs
- NAD+ / NADH (RC00001)
- Phenanthrene / Phenanthrene-1,2-oxide (RC01445)

Pathways
- Polycyclic aromatic hydrocarbon degradation (map00624)
- Microbial metabolism in diverse environments (map01120)

Enzymes
- (EC 1.14.13.-)
